Organism: Homo sapiens
Source: OmniPath curated transcription factor targets

Targets, with the resources that list them (9):
- ATRIP (ATR interacting protein): KEGG
- CDKN1A (cyclin dependent kinase inhibitor 1A): KEGG
- IGFALS (insulin like growth factor binding protein acid labile subunit): KEGG
- JAG1 (jagged canonical Notch ligand 1): KEGG
- MEF2C (myocyte enhancer factor 2C): KEGG
- PTGS2 (prostaglandin-endoperoxide synthase 2): KEGG
- RASD1 (ras related dexamethasone induced 1): KEGG
- SLC12A9 (solute carrier family 12 member 9): KEGG
- ZNF225 (zinc finger protein 225): KEGG

Transcription factor: EPHB2 (EPH receptor B2)
